Organism: Rattus norvegicus
Source: CORUM 5.0

Subunits:
1. Cacng2
2. Cacng3
3. Cnih2
4. Cnih3
5. Frrs1l
6. Gria1
7. Gria2
8. Gria3
9. Gria4
10. Gsg1l
11. Nrn1
12. Olfm1
13. Olfm2
14. Olfm3
15. Prrt1
16. Shisa9
17. Vwc2
18. Vwc2l

Complex: AMPA receptor complex (anti-GluA2-c)